Candidate Homo sapiens genes, from OCR of the figure and alias matching: INSR, IRS1, PTEN, MTOR, IGFBP2, ILK, EGFR, STAT3

Caption: Expression and function of the insulin/insulin-like growth factor system in glioblastoma cells. (A) The pathogenesis and progression of glioblastoma multiforme (GBM) is mainly linked to the activation of Insulin-like growth factor 1 receptor (IGF-IR) and insulin receptor (InsR). The stimulation of IGF-IR and the activation of InsR promote the recruitment of IRS-1 and the activation of the mitogenic and pro-survival mediators Akt and ERK1/2 that contribute to increase (upward red arrow) GBM cell growth, cell proliferation and cell migration. (B) A pivotal role in regulating IGF-system action in GBM pathogenesis is provided by IGFBP-2. (1) The improper activity of protease that cleaves IGFBP-2 causes an increase of circulating-free IGFs (upward red arrow) and the subsequent activation of downstream pathway causing an increase on cell growth, cell proliferation and cell migration. The intracytoplasmatic and intranuclear activity of IGFBP-2 determines the activation of EGFR-STAT-3 (2) or HIF1a (3) signaling and the improvement of the transcription of their target genes. IGFBP-2 activates also the integrin signaling (4) which lead to the activation of the IGFBP-2/Integrin/ILK/NF-kB pathway that is responsible of the transcription of genes linked to adhesion and migration. Finally, stimuli induced by IGF-I, NF-kB, HIF1a, steroid and growth hormones (5) increase IGFBP-2 expression (upward red arrow) causing the activation of pathway linked to GBM progression.
Paper: Prognostic and Therapeutic Roles of the Insulin Growth Factor System in Glioblastoma. Elena Tirrò, et al. Front Oncol. 2020;10:612385. PMC7885861, F1
Pathway figure: Expression and function of the insulin/insulin-like growth factor system in glioblastoma cells
